Pathway figure: Cysteine residues are critical mediators of the antioxidant and heat shock responses
Paper: Regulation of stress signaling pathways by protein lipoxidation. Tommi Patinen, et al. Redox Biol. 2019 May;23:101114. PMC6859545, F2
Text mining of the figure suggests these Homo sapiens genes: KEAP1, NFE2L2, HSR, HSF1, CTD
Text mining of the figure suggests these Mus musculus genes: Keap1, Nfe2l2, Hsf1

Caption: Cysteine residues are critical mediators of the antioxidant and heat shock responses. A) In the KEAP1-NRF2 pathway, the KEAP1 protein is responsible for sensing oxidant/electrophile stress. Human KEAP1 has 27 cysteines in total, enriched in the IVR-domain , . Cysteine modification leads to conformational changes in KEAP1, resulting in disruption of KEAP1-mediated ubiquitination of NRF2 . B) There are seven cysteine residues in human NRF2, implicated to take part in oxidant/electrophile sensing . However, no studies have addressed their impact on LDE-mediated NRF2 activation. C) Human HSF1 contains five cysteines, two of which (C35 and C135) have been shown to form a dimer upon heat stress or by H2O2, . However, no studies to date have identified LDE targets in HSF1. D) Molecular chaperone family of HSP70s are one of the more abundant HSPs that regulate HSF1 , . HSP70s have five cysteines. E) Human HSP90α family of HSPs contain seven cysteines that are reactive towards heat shock and oxidative stress , .
